Relations of Homo sapiens CPNE8 in Comparative Toxicogenomics Database, through Pathway Commons
Pathway Commons computed the links between genes from records about chemicals. Many just mean that two genes share a chemical or a treatment in the cited papers.

CPNE8 has its expression controlled by NOG [PMID 27188386].
CPNE8 is affected by (-)-epigallocatechin 3-gallate [PMID 22079256]; 2,3,7,8-tetrachlorodibenzodioxine [PMID 17942748, 21632981]; 4,4'-sulfonyldiphenol [PMID 31601247]; Arsenic [PMID 32525701]; Copper [PMID 20971185]; Resveratrol [PMID 23557933]; acrylamide [PMID 32763439]; aristolochic acid A [PMID 33212167]; benzo[a]pyrene [PMID 21569818, 21632981]; benzo[a]pyrene diol epoxide I [PMID 19150397, 20018196]; bisphenol A [PMID 31601247, 33376534]; cadmium atom [PMID 35301059]; calcitriol [PMID 16002434]; chromium(6+) [PMID 30690063]; cyclosporin A [PMID 20106945, 21632981, 25562108]; diazinon [PMID 22964155]; dorsomorphin [PMID 27188386]; ethyl methanesulfonate [PMID 23649840]; fulvestrant [PMID 31601247]; ivermectin [PMID 32959892]; melphalan [PMID 22363485]; methyl methanesulfonate [PMID 23649840]; perfluorooctane-1-sulfonic acid [PMID 27153767]; phenylmercury acetate [PMID 26272509, 27188386]; potassium chromate [PMID 22079256, 22714537].
CPNE8 is affected by ribonucleotide; sodium arsenite [PMID 34032870]; temozolomide [PMID 31758290]; tris(2-butoxyethyl) phosphate [PMID 29024780]; valproic acid [PMID 23179753, 24383497, 24935251, 25979313, 26272509, 27188386]; vorinostat [PMID 27188386]; zoledronic acid [PMID 24714768].